Organism: Homo sapiens
Source: CollecTRI2
Regulator class: DNA-binding transcription factor
Content: signed links from curated resources and from text mining of abstracts (ExTRI2); counts in brackets are statements of an increase or a decrease

Activated targets (38):
- APCS (amyloid P component, serum): ExTRI2 (2 up, 0 down); PMID 32997872, 16469704
- APOA1 (apolipoprotein A1): ExTRI2 (3 up, 0 down); PMID 27417587, 23279168, 35122696
- APOA4 (apolipoprotein A4): ExTRI2 (11 up, 0 down); PMID 33246135, 24598141, 34626126, 27637329, 22262056, 27417587, 27655915, 23279168 and 1 more
- APOA5 (apolipoprotein A5): ExTRI2 (8 up, 0 down); PMID 23957007, 30385734, 22262056, 27417587, 21666694
- APOB (apolipoprotein B): ExTRI2 (6 up, 0 down); PMID 28455595
- APOC2 (apolipoprotein C2): ExTRI2 (4 up, 0 down); PMID 27417587, 22262056, 21666694
- ATG2B (autophagy related 2B): ExTRI2; PMID 30912978
- ATG7 (autophagy related 7): ExTRI2; PMID 30912978
- BMP6 (bone morphogenetic protein 6): ExTRI2; PMID 37585449
- CIDEC (cell death inducing DFFA like effector c): ExTRI2 (2 up, 0 down); PMID 36508222, 25125366
- CLDN5 (claudin 5): ExTRI2; PMID 37287024
- CLDN8 (claudin 8): ExTRI2; PMID 37287024
- CRP (C-reactive protein): ExTRI2 (5 up, 0 down); PMID 24466039, 25946044, 32997872, 16469704, 20356926
- CYP7A1 (cytochrome P450 family 7 subfamily A member 1): ExTRI2; PMID 29404434
- FGF21 (fibroblast growth factor 21): ExTRI2, NTNU Curated (20 up, 0 down); PMID 24424044, 33246135, 25449271, 27818935, 30893641, 30389664, 29738435, 25233440 and 7 more
- G6PC1 (glucose-6-phosphatase catalytic subunit 1): ExTRI2, GEREDB (3 up, 0 down); PMID 20374965, 28461393, 24704332
- GH1 (growth hormone 1): ExTRI2; PMID 34042217
- HAMP (hepcidin antimicrobial peptide): ExTRI2 (15 up, 1 down); PMID 19679815, 37493829, 22262759, 24361124, 37585449, 27483343, 24598129, 25955433
- IGFBP1 (insulin like growth factor binding protein 1): ExTRI2; PMID 34042217
- IGFBP2 (insulin like growth factor binding protein 2): ExTRI2; PMID 25233440
- INSIG2 (insulin induced gene 2): ExTRI2; PMID 27582413
- JUN (Jun proto-oncogene, AP-1 transcription factor subunit): ExTRI2; PMID 25428452
- KISS1 (KiSS-1 metastasis suppressor): ExTRI2; PMID 32151974
- LPIN1 (lipin 1): ExTRI2 (7 up, 0 down); PMID 22989885
- LPL (lipoprotein lipase): ExTRI2 (10 up, 1 down); PMID 33246135, 35122696, 36649378, 34779409, 34491909, 22262056, 34579081, 27417587 and 1 more
- LRP1 (LDL receptor related protein 1): ExTRI2; PMID 35122696
- NFATC1 (nuclear factor of activated T cells 1): ExTRI2 (2 up, 0 down); PMID 37509086, 29378912
- PCK1 (phosphoenolpyruvate carboxykinase 1): ExTRI2, GEREDB (2 up, 0 down); PMID 20374965, 28461393
- PCK2 (phosphoenolpyruvate carboxykinase 2, mitochondrial): ExTRI2, GEREDB (2 up, 0 down); PMID 15800215, 24704332
- PLP2 (proteolipid protein 2): ExTRI2; PMID 21666694
- PMAIP1 (phorbol-12-myristate-13-acetate-induced protein 1): ExTRI2; PMID 16469704
- PPARA (peroxisome proliferator activated receptor alpha): ExTRI2 (2 up, 0 down); PMID 25233440, 30385734, 27982131, 32996649
- PYGL (glycogen phosphorylase L): ExTRI2; PMID 28461393, 34673295
- SEL1L (SEL1L adaptor subunit of SYVN1 ubiquitin ligase): ExTRI2; PMID 33592335
- SIRT3 (sirtuin 3): ExTRI2 (2 up, 0 down); PMID 35902030, 35926687
- SMURF1 (SMAD specific E3 ubiquitin protein ligase 1): ExTRI2; PMID 25873397
- TGFB1 (transforming growth factor beta 1): ExTRI2 (2 up, 0 down); PMID 28621467
- VLDLR (very low density lipoprotein receptor): ExTRI2; PMID 35122696

Repressed targets (15):
- SCARB1 (scavenger receptor class B member 1): ExTRI2; PMID 27818935
- BGLAP (bone gamma-carboxyglutamate protein): ExTRI2 (1 up, 3 down); PMID 22118540, 25873397
- APOC3 (apolipoprotein C3): ExTRI2 (0 up, 3 down); PMID 34779409, 35122696, 21666694
- SREBF1 (sterol regulatory element binding transcription factor 1): ExTRI2 (0 up, 7 down); PMID 23150180, 27582413
- NPC1L1 (NPC1 like intracellular cholesterol transporter 1): ExTRI2 (1 up, 3 down); PMID 27818935, 29738435
- GCK (glucokinase): ExTRI2; PMID 24704332
- CLDN2 (claudin 2): ExTRI2; PMID 37287024
- RUNX2 (RUNX family transcription factor 2): ExTRI2; PMID 25873397
- APOE (apolipoprotein E): ExTRI2 (1 up, 1 down); PMID 35122696, 27230129
- ABCA1 (ATP binding cassette subfamily A member 1): ExTRI2; PMID 27818935
- GHR (growth hormone receptor): ExTRI2; PMID 34042217
- TGFB2 (transforming growth factor beta 2): ExTRI2 (3 up, 1 down); PMID 28621467, 32417373
- CORO1A (coronin 1A): ExTRI2; PMID 37837948
- CREB3L1 (cAMP responsive element binding protein 3 like 1): ExTRI2 (0 up, 2 down); PMID 22118540
- SYVN1 (synoviolin 1): ExTRI2 (1 up, 1 down); PMID 33592335

Targets with no sign in the literature, given a positive sign by the database's default rules (4):
- CREB3 (cAMP responsive element binding protein 3): ExTRI2; PMID 20356926
- MADCAM1 (mucosal vascular addressin cell adhesion molecule 1): ExTRI2; PMID 37370191
- MFSD2A (MFSD2 lysolipid transporter A, lysophospholipid): ExTRI2; PMID 30866796
- MTTP (microsomal triglyceride transfer protein): ExTRI2; PMID 34626126

Regulator: CREB3L3 (cAMP responsive element binding protein 3 like 3)
